Marcks (MGI:MGI:96907)
Organism: Mus musculus
Type: Gene Ontology causal activity model

Other statements:
- Marcks (located in cell cortex (part of animal zygote)) [PMID 15766745]
- Marcks (located in cell cortex (part of oocyte)) [PMID 15766745]
- Marcks (located in centrosome (part of oocyte)) [PMID 15766745]
- Marcks (located in cytoplasm (part of oocyte)) [PMID 15766745]
- Marcks (located in germinal vesicle (part of oocyte)) [PMID 15766745]
- Marcks (located in membrane) [PMID 12888215]